Ligand: Spermine
Organism: Mus musculus

Receptors in cell-cell communication lists:
Casr (Extracellular calcium-sensing receptor): listed by MEBOCOST; metabolite receptor
Kcnj4 (Inward rectifier potassium channel 4): listed by MEBOCOST; metabolite channel
Slc22a1 (Solute carrier family 22 member 1): listed by MEBOCOST; metabolite transporter
Slc22a4 (Solute carrier family 22 member 4): listed by MEBOCOST; metabolite transporter